YFH1 (SGD:S000002278)
GO-CAM causal activity model. Organism: Saccharomyces cerevisiae S288C.

Annotated activities:
- YFH1 has ferrous iron binding [direct assay: PMID 10930361]
- YFH1 has ferroxidase activity [direct assay: PMID 12149269]
- YFH1 has iron chaperone activity [genetic interaction: PMID 15247478]
- YFH1 acts in iron-sulfur cluster assembly [mutant phenotype: PMID 12947415]
- YFH1 acts in intracellular iron ion homeostasis [mutant phenotype: PMID 11734220]
- YFH1 acts in glutathione metabolic process [mutant phenotype: PMID 18562474]
Other statements:
- YFH1 (located in mitochondrial matrix) [direct assay: PMID 10428860]
- YFH1 (located in mitochondrion) [high throughput direct assay: PMID 14576278]